Reaction: alpha-D-glucose (MNXM1105027) = Glucose_biomass (MNXM525945)
Not balanced or not checked.
Compounds:
- alpha-D-glucose (MNXM1105027; chebi:17925), C6H12O6, charge 0, SMILES OC[C@H]1O[C@H](O)[C@H](O)[C@@H](O)[C@@H]1O
- Glucose_biomass (MNXM525945; seedM:cpd29796)

The same reaction in each source database:
- ModelSEED: alpha-D-Glucose = Glucose_biomass

Names: R_Bc1

Source identifiers: ModelSEED rxn31108
MetaNetX MNXR179648
